2,3',4,4',5-pentachlorobiphenyl
Oryctolagus cuniculus, Comparative Toxicogenomics Database, MeSH C070055

Interactions in context:
- [2,4,4'-trichlorobiphenyl co-treated with 2,4,5,2',5'-pentachlorobiphenyl co-treated with 2,3',4,4',5-pentachlorobiphenyl co-treated with 2,2',3',4,4',5-hexachlorobiphenyl co-treated with 2,4,5,2',4',5'-hexachlorobiphenyl co-treated with PCB 180] results in increased expression of CYP1A1 mRNA (PMID 15808785)
- [2,4,4'-trichlorobiphenyl co-treated with 2,4,5,2',5'-pentachlorobiphenyl co-treated with 2,3',4,4',5-pentachlorobiphenyl co-treated with 2,2',3',4,4',5-hexachlorobiphenyl co-treated with 2,4,5,2',4',5'-hexachlorobiphenyl co-treated with PCB 180] results in increased expression of CYP1B1 mRNA (PMID 15808785)
- [2,4,4'-trichlorobiphenyl co-treated with 2,4,5,2',5'-pentachlorobiphenyl co-treated with 2,3',4,4',5-pentachlorobiphenyl co-treated with 2,2',3',4,4',5-hexachlorobiphenyl co-treated with 2,4,5,2',4',5'-hexachlorobiphenyl co-treated with PCB 180] results in increased expression of HIF1A mRNA (PMID 15808785)
- [2,4,4'-trichlorobiphenyl co-treated with 2,4,5,2',5'-pentachlorobiphenyl co-treated with 2,3',4,4',5-pentachlorobiphenyl co-treated with 2,2',3',4,4',5-hexachlorobiphenyl co-treated with 2,4,5,2',4',5'-hexachlorobiphenyl co-treated with PCB 180] results in increased expression of KDR mRNA (PMID 15808785)
- [2,4,4'-trichlorobiphenyl co-treated with 2,4,5,2',5'-pentachlorobiphenyl co-treated with 2,3',4,4',5-pentachlorobiphenyl co-treated with 2,2',3',4,4',5-hexachlorobiphenyl co-treated with 2,4,5,2',4',5'-hexachlorobiphenyl co-treated with PCB 180] results in increased expression of PTGS2 mRNA (PMID 15808785)
